MNXR123073: Chlorobenzaldehyde dehydrogenase (NAD+)

Reaction: NADH + 2 H(+) + 3-chlorobenzoate = 3-chlorobenzaldehyde + NAD(+) + H2O
Mass and charge balanced.
Compounds:
- NADH (MNXM10; chebi:57945), C21H27N7O14P2, charge -2, SMILES NC(=O)C1=CN([C@@H]2O[C@H](COP(=O)([O-])OP(=O)([O-])OC[C@H]3O[C@@H](N4C=NC5=C4N=CN=C5N)[C@H](O)[C@@H]3O)[C@@H](O)[C@H]2O)C=CC1
- H(+) (MNXM1; mnx:PROTON), H, charge 1, SMILES [H+]
- 3-chlorobenzoate (MNXM4328; chebi:19984), C7H4ClO2, charge -1, SMILES O=C([O-])C1=CC(Cl)=CC=C1
- 3-chlorobenzaldehyde (MNXM8103; metacycM:CPD-10660), C7H5ClO, charge 0, SMILES O=CC1=CC=CC(Cl)=C1
- NAD(+) (MNXM8; chebi:57540), C21H26N7O14P2, charge -1, SMILES NC(=O)C1=CC=C[N+]([C@@H]2O[C@H](COP(=O)([O-])OP(=O)([O-])OC[C@H]3O[C@@H](N4C=NC5=C4N=CN=C5N)[C@H](O)[C@@H]3O)[C@@H](O)[C@H]2O)=C1
- H2O (WATER; mnx:WATER), H2O, charge 0, SMILES [H]O[H]
EC numbers: 1.2.1.28 (benzaldehyde dehydrogenase (NAD(+)))

The same reaction in each source database:
- MetaCyc RXN-9910 (Chlorobenzaldehyde dehydrogenase (NAD+)): 3-chlorobenzaldehyde + H2O + NAD+ => 3-chlorobenzoate + NADH + 2 H+
- ModelSEED rxn25930 (Chlorobenzaldehyde dehydrogenase (NAD+); RXN-9910.c): H2O + NAD + 3-chlorobenzaldehyde = NADH + 2 H+ + 3-chlorobenzoate
